EC 3.4.22.52: calpain-1 (BRENDA) (part 4 of 6)
Reaction: broad endopeptidase specificity

Pietsch, M.; Chua, K.C.; Abell, A.D. Calpains: attractive targets for the development of synthetic inhibitors (2010), Curr. Top. Med. Chem., 10, 270-293.
Organisms: Homo sapiens
IC50: 0.000000087 mM for methyl N-[[2'-([(2S)-1-[(2'-aminobiphenyl-2-yl)amino]-1-oxo-3-phenylpropan-2-yl]carbamoyl)biphenyl-2-yl]carbonyl]-L-phenylalanyl-L-valinate (pH and temperature not specified in the publication); 0.000006 mM for 2-methyl-N-[(2S)-1-oxo-3-phenylpropan-2-yl]-7,8-dihydro-2H-[1,4]dioxino[2,3-g][1,2]benzothiazine-3-carboxamide 1,1-dioxide (pH and temperature not specified in the publication); 0.000023 mM for N-[(2S)-1-[[(3S)-2-hydroxytetrahydrofuran-3-yl]amino]-1-oxopentan-2-yl]-10H-phenothiazine-2-carboxamide (pH and temperature not specified in the publication); 0.000028 mM for N-[(2S)-1-oxo-3-phenylpropan-2-yl]-7,8-dihydro-2H-[1,4]dioxino[2,3-g][1,2,4]benzothiadiazine-3-carboxamide 1,1-dioxide (pH and temperature not specified in the publication); 0.000035 mM for N-[(2S)-3,4-dioxo-1-phenyl-4-([3-[(phenylsulfonyl)amino]propyl]amino)butan-2-yl]-2-ethyl-3,4,7,8-tetrahydro-2H-[1,4]dioxino[2,3-g][1,2]benzothiazine-3-carboxamide 1,1-dioxide (pH and temperature not specified in the publication); 0.000038 mM for (3S)-2-hydroxytetrahydrofuran-3-yl N-[(10H-phenothiazin-2-yloxy)acetyl]-L-threonyl-L-leucinate (pH and temperature not specified in the publication); 0.00004 mM for N-(4-amino-3,4-dioxo-1-phenylbutan-2-yl)-3-methyl-4-oxo-4H-chromene-2-carboxamide (pH and temperature not specified in the publication); 0.00005 mM for N-[(2S)-4-(butylamino)-3,4-dioxo-1-phenylbutan-2-yl]-2-ethyl-3,4,7,8-tetrahydro-2H-[1,4]dioxino[2,3-g][1,2]benzothiazine-3-carboxamide 1,1-dioxide (pH and temperature not specified in the publication); 0.000064 mM for dimethyl (2S,2'S)-2,2'-[biphenyl-2,2'-diylbis(carbonylimino)]bis(3-phenylpropanoate) (pH and temperature not specified in the publication); 0.000089 mM for (3S)-2-hydroxytetrahydrofuran-3-yl N-[(2S)-2-[[(10H-phenothiazin-2-yloxy)acetyl]amino]butanoyl]-L-leucinate (pH and temperature not specified in the publication); 0.00017 mM for benzyl [(8S,11S,14S)-8-formyl-11-(2-methylpropyl)-10,13-dioxo-2-oxa-9,12-diazabicyclo[14.2.2]icosa-1(18),16,19-trien-14-yl]carbamate (pH and temperature not specified in the publication); 0.00022 mM for benzyl [(7S,10S,13S)-7-formyl-10-(2-methylpropyl)-9,12-dioxo-2-oxa-8,11-diazabicyclo[13.2.2]nonadeca-1(17),15,18-trien-13-yl]carbamate (pH and temperature not specified in the publication); 0.00028 mM for 3-acetyl-8-chloro-2-[(2,4-dibromophenyl)amino]-5-methylquinolin-4(1H)-one (pH and temperature not specified in the publication); 0.00029 mM for 5-formyl-N-[(2S)-3-methyl-1-[[(2S)-4-methyl-1-oxopentan-2-yl]amino]-1-oxobutan-2-yl]-1H-pyrrole-2-carboxamide (pH and temperature not specified in the publication); 0.00033 mM for 5-azanylidyne-N-[[(2S,3S)-3-(ethoxycarbonyl)oxiran-2-yl]carbonyl]-L-norvalyl-L-arginyl-L-tryptophanamide (pH and temperature not specified in the publication); 0.00034 mM for 3-([4-[2-(methoxymethoxy)phenyl]-4-oxobutanoyl]amino)-2-oxo-4-phenylbutanamide (pH and temperature not specified in the publication); 0.0004 mM for benzyl [(6S,9S,12S)-6-formyl-9-(2-methylpropyl)-8,11-dioxo-2-oxa-7,10-diazabicyclo[12.2.2]octadeca-1(16),14,17-trien-12-yl]carbamate (pH and temperature not specified in the publication); 0.00044 mM for 5-formyl-N-[(2S)-3-methyl-1-[[(2S)-4-methyl-1-oxopentan-2-yl]amino]-1-oxobutan-2-yl]thiophene-2-carboxamide (pH and temperature not specified in the publication); 0.0005 mM for 1-(2-chloro-4-hydroxyphenyl)-4-oxo-7-(pyridin-4-yl)-1,4-dihydroquinoline-3-carboxamide (pH and temperature not specified in the publication); 0.0007 mM for (2S,5S)-5-benzyl-6-hydroxy-2-(2-methylpropyl)morpholin-3-one (pH and temperature not specified in the publication); 0.00071 mM for N-(4-amino-3,4-dioxo-1-phenylbutan-2-yl)-3-methyl-4-oxo-1,4-dihydroquinoline-2-carboxamide (pH and temperature not specified in the publication); 0.00078 mM for N2-[(2S)-2-([[(2R,3R)-3-(ethoxycarbonyl)oxiran-2-yl]carbonyl]amino)pent-4-enoyl]-L-arginyl-L-tryptophanamide (pH and temperature not specified in the publication); 0.00088 mM for (2S)-2-[[(4-fluorophenyl)sulfonyl]amino]-N-[(3S)-2-hydroxytetrahydrofuran-3-yl]-3-methylbutanamide (pH and temperature not specified in the publication)
IC50: 0.00096 mM for 5-formyl-N-[(2S)-3-methyl-1-[[(2S)-4-methyl-1-oxopentan-2-yl]amino]-1-oxobutan-2-yl]furan-2-carboxamide (pH and temperature not specified in the publication); 0.001 mM for (3S)-3-[[N-(10H-phenothiazin-2-ylcarbonyl)-L-norvalyl]amino]tetrahydrofuran-2-yl acetate (IC50 above 0.001 mM, pH and temperature not specified in the publication); 0.0015 mM for E-64; 0.0028 mM for N-(4-amino-3,4-dioxo-1-phenylbutan-2-yl)-4-methyl-6-methylidene-1,6-dihydropyridine-3-carboxamide (pH and temperature not specified in the publication); 0.029 mM for (7S,10S,13S,26S)-13,26-dibenzyl-7-methyl-10-(propan-2-yl)-5,7,8,10,11,13,14,25,26,28-decahydrotetrabenzo[k,m,t,v][1,4,7,10,15,18]hexaazacyclotetracosine-6,9,12,15,24,27-hexone (pH and temperature not specified in the publication)
KM: 0.00005 mM for fodrin (pH and temperature not specified in the publication); 0.00074 mM for 4,4-difluoro-5,7-dimethyl-4-bora-31,4a-diaza-s-indacene-3-propioyl-labeled casein (pH and temperature not specified in the publication); 0.002 mM for succinyl-bovine serum albumin (pH and temperature not specified in the publication); 0.0046 mM for K-(5(6)-carboxyfluorescein)-EVYGMMK(4-(4-dimethylaminophenylazo)benzoyl)-OH (pH and temperature not specified in the publication); 0.0081 mM for succinyl-casein (pH and temperature not specified in the publication); 0.0131 mM for fluorescin thiocarbamoyl-labeled casein (pH and temperature not specified in the publication); 0.043 mM for 2-aminobenzoyl-EVYGMMY(3-NO2)-OH (pH and temperature not specified in the publication); 0.053 mM for casein (pH and temperature not specified in the publication); 0.063 mM for succinyl-protamine (pH and temperature not specified in the publication); 0.19 mM for N-benzyloxycarbonyl-L-Leu-L-Arg-7-amido-4-methylcoumarin (pH and temperature not specified in the publication); 0.2 mM for succinyl-L-Leu-L-Leu-L-Val-7-amido-4-methylcoumarin (pH and temperature not specified in the publication); 0.2 mM for succinyl-L-Leu-L-Leu-L-Val-L-Tyr-7-amido-4-methylcoumarin (pH and temperature not specified in the publication); 0.284 mM for succinyl-insulin B (pH and temperature not specified in the publication); 0.37 mM for N-benzyloxycarbonyl-L-Leu-L-Arg-4-methoxy-2-naphthylamide (pH and temperature not specified in the publication); 0.43 mM for succinyl-L-Leu-L-Tyr-4-methoxy-2-naphthylamide (pH and temperature not specified in the publication); 0.46 mM for N-benzyloxycarbonyl-L-Leu-L-Arg-7-amido-4-trifluoromethylcoumarin (pH and temperature not specified in the publication); 1.2 mM for succinyl-L-Leu-L-Met-7-amido-4-methylcoumarin (pH and temperature not specified in the publication); 4.7 mM for succinyl-L-Leu-L-Tyr-7-amido-4-methylcoumarin (pH and temperature not specified in the publication); 5.9 mM for tert-butyloxycarbonyl-L-Val-L-Leu-L-Lys-7-amido-4-methylcoumarin (pH and temperature not specified in the publication)
kcat: 0.02 s-1 for N-benzyloxycarbonyl-L-Leu-L-Arg-7-amido-4-methylcoumarin (pH and temperature not specified in the publication); 0.025 s-1 for 2-aminobenzoyl-EVYGMMY(3-NO2)-OH (pH and temperature not specified in the publication); 0.029 s-1 for succinyl-L-Leu-L-Leu-L-Val-L-Tyr-7-amido-4-methylcoumarin (pH and temperature not specified in the publication); 0.062 s-1 for succinyl-L-Leu-L-Met-7-amido-4-methylcoumarin (pH and temperature not specified in the publication); 0.07 s-1 for N-benzyloxycarbonyl-L-Leu-L-Arg-7-amido-4-trifluoromethylcoumarin (pH and temperature not specified in the publication); 0.11 s-1 for K-(5(6)-carboxyfluorescein)-EVYGMMK(4-(4-dimethylaminophenylazo)benzoyl)-OH (pH and temperature not specified in the publication); 0.12 s-1 for succinyl-L-Leu-L-Tyr-4-methoxy-2-naphthylamide (pH and temperature not specified in the publication); 0.29 s-1 for succinyl-L-Leu-L-Leu-L-Val-7-amido-4-methylcoumarin (pH and temperature not specified in the publication); 0.37 s-1 for succinyl-L-Leu-L-Tyr-7-amido-4-methylcoumarin (pH and temperature not specified in the publication); 0.49 s-1 for tert-butyloxycarbonyl-L-Val-L-Leu-L-Lys-7-amido-4-methylcoumarin (pH and temperature not specified in the publication); 0.52 s-1 for N-benzyloxycarbonyl-L-Leu-L-Arg-4-methoxy-2-naphthylamide (pH and temperature not specified in the publication)
Names used: calpain 1; mu-calpain

Le Goff, E.; Vallentin, A.; Harmand, P.O.; Aldrian-Herrada, G.; Rebiere, B.; Roy, C.; Benyamin, Y.; Lebart, M.C. Characterization of L-plastin interaction with beta integrin and its regulation by micro-calpain (2010), Cytoskeleton (Hoboken), 67, 286-296.
Organisms: Homo sapiens
Substrates and products: beta-integrin + H2O -> ?; L-plastin + H2O -> ? (L-plastin interaction with integrin is regulated through cleavage of beta-integrin by micro-calpain)
Inhibitors (-): E64
Names used: calpain I; micro-calpain

Roumes, H.; Leloup, L.; Dargelos, E.; Brustis, J.J.; Daury, L.; Cottin, P. Calpains: markers of tumor aggressiveness? (2010), Exp. Cell Res., 316, 1587-1599.
Organisms: Homo sapiens
Substrates and products: tert-butyloxycarbonyl-L-leucyl-L-methionine-7-amido-4-chloromethylcoumarin + H2O -> tert-butyloxycarbonyl-L-leucyl-L-methionine + 7-amino-4-chloromethylcoumarin
Metals and ions: Ca2+ (calcium-dependent cysteine protease)
Inhibitors (-): calpeptin (Z-Leu-Nle-CHO)
Function: physiological function (mu-calpain up-regulates alpha- and beta-actin in alveolar rhabdomyosarcoma cells)
Source tissue: LHCN-M2 cell; rhabdomyosarcoma cell
Application: medicine (mu-calpain is a marker of tumor aggressiveness and is apotential target for limiting development of rhabdomyosarcoma tumor as well as their metastatic behavior)
Names used: CAPN1; mu-calpain

Vosler, P.S.; Sun, D.; Wang, S.; Gao, Y.; Kintner, D.B.; Signore, A.P.; Cao, G.; Chen, J. Calcium dysregulation induces apoptosis-inducing factor release: cross-talk between PARP-1- and calpain-signaling pathways (2009), Exp. Neurol., 218, 213-220.
Organisms: Rattus norvegicus
Substrates and products: apoptosis-inducing factor + H2O -> ? (calpain-mediated truncation of apoptosis-inducing factor is contingent upon poly(ADP-ribose) polymerase-1 activity); E-(EDANS)-PLFAERK-(Dabcyl) + H2O -> ?
Metals and ions: Ca2+ (calpain I is a calcium-dependent protease)
Inhibitors (-): calpastatin
Function: malfunction (calpain inhibition prevents NMDA-induced AIF truncation and nuclear translocation in neurons)
Source tissue: cerebral cortical neuron
Names used: calpain I

Joshi, A.; Bondada, V.; Geddes, J.W. Mitochondrial micro-calpain is not involved in the processing of apoptosis-inducing factor (2009), Exp. Neurol., 218, 221-227.
Organisms: Rattus norvegicus
Natural substrates and products: apoptosis-inducing factor + H2O -> truncated apoptosis-inducing factor + ? (mitochondrial micro-calpain is the protease responsible for processing apoptosis-inducing factor prior to its release)
Metals and ions: Ca2+ (incubation with 5 mM Ca2+ results in the activation of micro-calpain)
Inhibitors (-): calpastatin; MDL-28170 (Cbz-Val-Phel-alanial); PD150606
Localisation: mitochondrion (a pool of micro-calpain is localized to the mitochondrial intermembrane space)
Source tissue: liver
Molecular weight: 80000 Da (SDS-PAGE)
Names used: calpain 1; micro-calpain

Li, Y.; Bondada, V.; Joshi, A.; Geddes, J.W. Calpain 1 and Calpastatin expression is developmentally regulated in rat brain (2009), Exp. Neurol., 220, 316-319.
Organisms: Rattus norvegicus
Inhibitors (-): calpastatin
Expression: up-regulated (calpain 1 protein and mRNA levels are low at early developmental time points and increase dramatically by postnatal day 30. Immunoreactivity of the 80 kDa calpain 1 increases 75% from embryonic day 18 to postnatal day 90, with the increase being most rapid between postnatal day 10 and postnatal day 20 in rat brain)
Source tissue: brain
Subunits: heterodimer (1 * 80000 + 1 * 28000)
Molecular weight: 28000 Da (1 * 80000 + 1 * 28000); 80000 Da (1 * 80000 + 1 * 28000)
Names used: calpain 1; mu-calpain (isoform)

Bevers, M.B.; Ingleton, L.P.; Che, D.; Cole, J.T.; Li, L.; Da, T.; Kopil, C.M.; Cohen, A.S.; Neumar, R.W. RNAi targeting micro-calpain increases neuron survival and preserves hippocampal function after global brain ischemia (2010), Exp. Neurol., 224, 170-177.
Organisms: Rattus norvegicus
Substrates and products: alpha-spectrin + H2O -> ?
Source tissue: hippocampus
Names used: calpain 1; micro-calpain

Choi, Y.Y.; Jung, S.Y.; Cho, P.Y.; Soh, B.Y.; Zheng, B.; Kim, S.Y.; Park, K.I.; Park, H. Confocal microscopic findings of cysteine protease calpain in Plasmodium falciparum (2010), Exp. Parasitol., 124, 341-345.
Organisms: Plasmodium falciparum, Plasmodium falciparum FCR-3
Metals and ions: Ca2+ (dependent on) [Plasmodium falciparum]
Localisation: cytoplasm [Plasmodium falciparum]
Source tissue: Plasmodium falciparum-calpain is expressed in all erythrocytic stages, the expression of Plasmodium falciparum-calpain is increased much more when the late ring matures into the early trophozoite [Plasmodium falciparum]; schizont [Plasmodium falciparum]; trophozoite [Plasmodium falciparum]
Molecular weight: 46000 Da (recombinant enzyme, gel filtration) [Plasmodium falciparum]
Cloning: expressed in Escherichia coli BL21 cells [Plasmodium falciparum]
Purification: Ni-NTA column chromatography [Plasmodium falciparum]

Ravulapalli, R.; Campbell, R.L.; Gauthier, S.Y.; Dhe-Paganon, S.; Davies, P.L. Distinguishing between calpain heterodimerization and homodimerization (2009), FEBS J., 276, 973-982.
Organisms: Homo sapiens
Subunits: heterodimer (1 * 80000 + 1 * 28000, SDS-PAGE)
Molecular weight: 28000 Da (1 * 80000 + 1 * 28000, SDS-PAGE); 80000 Da (1 * 80000 + 1 * 28000, SDS-PAGE)
Cloning: expressed in Escherichia coli BL21(DE3) cells
Purification: Ni2+-NTA-agarose column chromatography
Names used: calpain 1

Simonin, Y.; Disson, O.; Lerat, H.; Antoine, E.; Biname, F.; Rosenberg, A.R.; Desagher, S.; Lassus, P.; Bioulac-Sage, P.; Hibner, U. Calpain activation by hepatitis C virus proteins inhibits the extrinsic apoptotic signaling pathway (2009), Hepatology, 50, 1370-1379.
Organisms: Homo sapiens
Substrates and products: BH3-only Bcl2 interacting domain + H2O -> ? (BH3-only Bcl2 interacting domain is a direct target of a soluble active calpain 1 present in cells expressing hepatitis C virus proteins)
Activators (+): NS5A protein (the nonstructural hepatitis C virus protein NS5Ais sufficient to activate a calpain 1)
Inhibitors (-): E64d; MDL-28170
Source tissue: Huh-7 cell
Names used: calpain 1

Dewamitta, S.R.; Nomura, T.; Kawamura, I.; Hara, H.; Tsuchiya, K.; Kurenuma, T.; Shen, Y.; Daim, S.; Yamamoto, T.; Qu, H.; Sakai, S.; Xu, Y.; Mitsuyama, M. Listeriolysin O-dependent bacterial entry into the cytoplasm is required for calpain activation and interleukin-1 alpha secretion in macrophages infected with Listeria monocytogenes (2010), Infect. Immun., 78, 1884-1894.
Organisms: Mus musculus
Substrates and products: alpha-fodrin + H2O -> ?
Metals and ions: Ca2+ (dependent on)
Inhibitors (-): (2S,3S)-trans-epoxysuccinyl-L-leucylamido-3-methylbutane ethyl ester (broad-spectrum calpain inhibitor); calpastatin (broad-spectrum calpain inhibitor); N-acetyl-L-leucyl-L-leucyl-L-norleucinal (broad-spectrum calpain inhibitor); N-benzyloxycarbonyl-L-leucyl-L-leucyl-L-tyrosyl fluoromethylketone (broad-spectrum calpain inhibitor); PD150606 (specific inhibitor of calpain I)
Expression: up-regulated (listeriolysin O-dependent bacterial entry into the cytoplasm is required for calpain activation and interleukin-1 alpha secretion in macrophages infected with Listeria monocytogenes)
Source tissue: macrophage
Names used: calpain I

Martin-Villar, E.; Yurrita, M.M.; Fernandez-Munoz, B.; Quintanilla, M.; Renart, J. Regulation of podoplanin/PA2.26 antigen expression in tumour cells. Involvement of calpain-mediated proteolysis (2009), Int. J. Biochem. Cell Biol., 41, 1421-1429.
Organisms: Homo sapiens
Substrates and products: podoplanin + H2O -> ? (podoplanin stability is post-translationally regulated by calpain-1)
Inhibitors (-): calpeptin; N-acetyl-Leu-Leu-Norleu-al
Source tissue: HaCaT cell; HEK-293T cell; HeLa cell; HN-30 cell; HT-1080 cell; KLE cell; NCCIT cell; NTERA-2 cell; SCC-13 cell

Liu, L.; Xing, D.; Chen, W.R. Micro-calpain regulates caspase-dependent and apoptosis inducing factor-mediated caspase-independent apoptotic pathways in cisplatin-induced apoptosis (2009), Int. J. Cancer, 125, 2757-2766.
Organisms: Homo sapiens
Substrates and products: apoptosis-inducing factor + H2O -> ? (micro-calpain mediates the truncation and release of apoptosis-inducing factor from mitochondria following cisplatin treatment); N-acetyl-LLY-7-amido-4-fluoromethylcoumarin + H2O -> N-acetyl-LLY + 7-amino-4-fluoromethylcoumarin
Inhibitors (-): calpeptin; PD150606
Function: malfunction (inhibition of micro-calpain not only significantly reduces caspase-9/-3 activities but also completely blocks apoptosis-inducing factor redistribution); physiological function (activation of micro-calpain plays an essential role in regulating both caspase-dependent and apoptosis-inducing factor-mediated caspase-independent apoptotic pathways in cisplatin-induced apoptosis)
Expression: up-regulated (after cisplatin treatment, calpain activation is an early event)
Localisation: mitochondrion
Source tissue: A-549 cell; ASTC-a-1 cell; lung adenocarcinoma cell
Names used: micro-calpain

Weber, H.; Huehns, S.; Luethen, F.; Jonas, L. Calpain-mediated breakdown of cytoskeletal proteins contributes to cholecystokinin-induced damage of rat pancreatic acini (2009), Int. J. Exp. Pathol., 90, 387-399.
Organisms: Rattus norvegicus
Inhibitors (-): calpastatin
Localisation: cytoplasm
Source tissue: pancreas
Molecular weight: 80000 Da (subunit, SDS-PAGE)
Names used: calpain 1; mu-calpain

Wu, Y.; Zhang, L.; Jin, H.; Zhou, J.; Xie, Z. The role of calpain-calpastatin system in the development of stress urinary incontinence (2010), Int. Urogynecol. J. Pelvic. Floor Dysfunct., 21, 63-68.
Organisms: Homo sapiens
Inhibitors (-): calpastatin
Expression: up-regulated (there are no significant differences on the expressions of calpain-1 at the levels of mRNA and protein in patients with and without stress urinary incontinence)
Source tissue: periurethral tissue

Weaver, A.D.; Bowker, B.C.; Gerrard, D.E. Sarcomere length influences mu-calpain-mediated proteolysis of bovine myofibrils (2009), J. Anim. Sci., 87, 2096-2103.
Organisms: Sus scrofa
Substrates and products: myofibrillar protein + H2O -> ?; troponin + H2O -> ?
Metals and ions: Ca2+ (dependent on)
Inhibitors (-): EDTA
Source tissue: erythrocyte
Names used: EC 3.4.22.17 (formerly); mu-calpain

Lehti, M.; Kivelae, R.; Komi, P.; Komulainen, J.; Kainulainen, H.; Kyroelaeinen, H. Effects of fatiguing jumping exercise on mRNA expression of titin-complex proteins and calpains (2009), J. Appl. Physiol., 106, 1419-1424.
Organisms: Homo sapiens
Expression: fatiguing jumping exercise does not change mRNA expression of calpain 1
Source tissue: skeletal muscle
Names used: calpain 1

De Maria, A.; Shi, Y.; Kumar, N.M.; Bassnett, S. Calpain expression and activity during lens fiber cell differentiation (2009), J. Biol. Chem., 284, 13542-13550.
Organisms: Mus musculus
Substrates and products: alpha-II-spectrin + H2O -> ?
Source tissue: lens (calpain 1 is most abundant in cells near the lens surface)
Names used: calpain 1; mu-calpain

Gafni, J.; Cong, X.; Chen, S.F.; Gibson, B.W.; Ellerby, L.M. Calpain-1 cleaves and activates caspase-7 (2009), J. Biol. Chem., 284, 25441-25449.
Organisms: Homo sapiens
Natural substrates and products: caspase-7 + H2O -> ? (recombinant caspase-7 is directly cleaved and activated by calpain-1 within the large subunit of caspase-7 to produce the large subunit p18 and p17)

Stifanese, R.; Averna, M.; De Tullio, R.; Pedrazzi, M.; Beccaria, F.; Salamino, F.; Milanese, M.; Bonanno, G.; Pontremoli, S.; Melloni, E. Adaptive modifications in the calpain/calpastatin system in brain cells after persistent alteration in Ca2+ homeostasis (2010), J. Biol. Chem., 285, 631-643.
Organisms: Mus musculus
Substrates and products: alpha-spectrin II + H2O -> ?; nNOS + H2O -> ?
Inhibitors (-): calpastatin
Source tissue: brain; cerebellum; spinal cord
Names used: mu-calpain

Liu, T.; Schneider, R.A.; Shah, V.; Huang, Y.; Likhotvorik, R.I.; Keshvara, L.; Hoyt, D.G. Protein Never in Mitosis Gene A Interacting-1 regulates calpain activity and the degradation of cyclooxygenase-2 in endothelial cells (2009), J. Inflamm., 6, 20.
Organisms: Sus scrofa
Substrates and products: COX-2 + H2O -> ?; [4-((4-(dimethylamino)phenyl)azo)benzoic acid, succinimidyl ester]-Thr-Pro-Leu-Lys-Ser-Pro-Pro-Pro-Ser-Pro-Arg-[5-((2-aminoethyl)amino)naphthalene-1-sulfonic acid] + H2O -> ?
Inhibitors (-): carbobenzoxy-valinyl-phenylalaninal; MDL-28170; PD150606
Expression: down-regulated (Protein Never in Mitosis Gene A Interacting-1 reduces calpain activity and slows the degradation of COX-2 in MAEC cells)
Names used: mu-calpain

O’Connell, M.P.; Fiori, J.L.; Baugher, K.M.; Indig, F.E.; French, A.D.; Camilli, T.C.; Frank, B.P.; Earley, R.; Hoek, K.S.; Hasskamp, J.H.; Elias, E.G.; Taub, D.D.; Bernier, M.; Weeraratna, A.T. Wnt5A activates the calpain-mediated cleavage of filamin A (2009), J. Invest. Dermatol., 129, 1782-1789.
Organisms: Homo sapiens
Natural substrates and products: filamin A + H2O -> ?
Expression: down-regulated (WNT5A knockdown decreases calpain 1 expression); up-regulated (Wnt5A activates calpain-1, leading to the cleavage of filamin A)
Source tissue: G-361 cell; M93-047 cell; melanoma cell; primary cell; UACC-647 cell; UACC-903 cell
Names used: calpain 1

Kang, D.H.; Jun, K.Y.; Lee, J.P.; Pak, C.S.; Na, Y.; Kwon, Y. Identification of 3-acetyl-2-aminoquinolin-4-one as a novel, nonpeptidic scaffold for specific calpain inhibitory activity (2009), J. Med. Chem., 52, 3093-3097.
Organisms: Homo sapiens
Substrates and products: dye-Gln-Gln-Gln-Glu-Val-Tyr-Gly-Met-Met-Pro-Arg-Asp-pSer-Ala + H2O -> dye-Gln-Gln-Gln-Glu-Val-Tyr + Gly-Met-Met-Pro-Arg-Asp-pSer-Ala; [2-Abz]-Ser-Thr-Phe-Ala-Gln-Pro-[3-nitrotyrosine]-NH2 + H2O -> [2-Abz]-Ser-Thr-Phe + Ala-Gln-Pro-[3-nitrotyrosine]-NH2
Inhibitors (-): 3-acetyl-2-[(2,4-dichlorophenyl)amino]-8-(trifluoromethyl)quinolin-4(1H)-one; 3-acetyl-2-[(3-fluorophenyl)amino]-8-phenylquinolin-4(1H)-one; 3-acetyl-2-[(4-chlorophenyl)amino]-5,8-difluoroquinolin-4(1H)-one; 3-acetyl-2-[(4-tert-butylphenyl)amino]-5,8-difluoroquinolin-4(1H)-one; 3-acetyl-2-[(4-tert-butylphenyl)amino]-8-chloro-6-nitroquinolin-4(1H)-one; 3-acetyl-2-[[3,5-bis(trifluoromethyl)phenyl]amino]-5,8-difluoroquinolin-4(1H)-one; 3-acetyl-5,8-dibromo-2-[(4-bromophenyl)amino]quinolin-4(1H)-one; 3-acetyl-5,8-dichloro-2-[(2,4-dichlorophenyl)amino]quinolin-4(1H)-one; 3-acetyl-6,8-difluoro-2-[(2,4,5-trifluorophenyl)amino]quinolin-4(1H)-one; 3-acetyl-6-chloro-2-[(2,4-dichlorophenyl)amino]-8-nitroquinolin-4(1H)-one; 3-acetyl-6-chloro-2-[(2-chloro-4-methylphenyl)amino]-8-nitroquinolin-4(1H)-one; 3-acetyl-6-chloro-8-(trifluoromethyl)-2-[[4-(trifluoromethyl)phenyl]amino]quinolin-4(1H)-one; 3-acetyl-7,8-dichloro-2-[[3-(trifluoromethyl)phenyl]amino]quinolin-4(1H)-one; 3-acetyl-8-bromo-5-chloro-2-[(4-chlorophenyl)amino]quinolin-4(1H)-one; 3-acetyl-8-chloro-2-[(2,4-dibromophenyl)amino]-5-methylquinolin-4(1H)-one; 3-acetyl-8-chloro-2-[(2-fluoro-5-methylphenyl)amino]-5-(trifluoromethyl)quinolin-4(1H)-one; 3-acetyl-8-chloro-2-[(3-methylphenyl)amino]-5-nitroquinolin-4(1H)-one; 3-acetyl-8-chloro-2-[(4-chloro-2-fluorophenyl)amino]-5-methylquinolin-4(1H)-one; 3-acetyl-8-chloro-2-[(4-chlorophenyl)amino]-6-nitroquinolin-4(1H)-one; 3-acetyl-8-chloro-5-fluoro-2-(phenylamino)quinolin-4(1H)-one; 3-acetyl-8-chloro-5-methyl-2-[(2,3,4-trifluorophenyl)amino]quinolin-4(1H)-one; 3-acetyl-8-chloro-5-methyl-2-[(2,4,5-trifluorophenyl)amino]quinolin-4(1H)-one; MDL28170
IC50: 0.000199 mM for MDL28170 (using dye-Gln-Gln-Gln-Glu-Val-Tyr-Gly-Met-Met-Pro-Arg-Asp-pSer-Ala as substrate, in 50 mM Tris-HCl, 50 mM NaCl, 1 mM EDTA, 5 mM beta-mercaptoethanol, at 25°C, pH 7.5); 0.0002 mM for MDL28170 (using [2-Abz]-Ser-Thr-Phe-Ala-Gln-Pro-[3-nitrotyrosine]-NH2 as substrate, in 50 mM Tris-HCl, 50 mM NaCl, 1 mM EDTA, 5 mM beta-mercaptoethanol, at 25°C, pH 7.5); 0.000277 mM for 3-acetyl-8-chloro-2-[(2,4-dibromophenyl)amino]-5-methylquinolin-4(1H)-one (using [2-Abz]-Ser-Thr-Phe-Ala-Gln-Pro-[3-nitrotyrosine]-NH2 as substrate, in 50 mM Tris-HCl, 50 mM NaCl, 1 mM EDTA, 5 mM beta-mercaptoethanol, pH 7.5, at 25°C); 0.00169 mM for 3-acetyl-5,8-dibromo-2-[(4-bromophenyl)amino]quinolin-4(1H)-one (using dye-Gln-Gln-Gln-Glu-Val-Tyr-Gly-Met-Met-Pro-Arg-Asp-pSer-Ala as substrate, in 50 mM Tris-HCl, 50 mM NaCl, 1 mM EDTA, 5 mM beta-mercaptoethanol, at 25°C, pH 7.5); 0.00239 mM for 3-acetyl-6-chloro-2-[(2-chloro-4-methylphenyl)amino]-8-nitroquinolin-4(1H)-one (using dye-Gln-Gln-Gln-Glu-Val-Tyr-Gly-Met-Met-Pro-Arg-Asp-pSer-Ala as substrate, in 50 mM Tris-HCl, 50 mM NaCl, 1 mM EDTA, 5 mM beta-mercaptoethanol, at 25°C, pH 7.5); 0.00306 mM for 3-acetyl-8-chloro-2-[(2,4-dibromophenyl)amino]-5-methylquinolin-4(1H)-one (using dye-Gln-Gln-Gln-Glu-Val-Tyr-Gly-Met-Met-Pro-Arg-Asp-pSer-Ala as substrate, in 50 mM Tris-HCl, 50 mM NaCl, 1 mM EDTA, 5 mM beta-mercaptoethanol, at 25°C, pH 7.5); 0.00316 mM for 3-acetyl-6-chloro-2-[(2,4-dichlorophenyl)amino]-8-nitroquinolin-4(1H)-one (using dye-Gln-Gln-Gln-Glu-Val-Tyr-Gly-Met-Met-Pro-Arg-Asp-pSer-Ala as substrate, in 50 mM Tris-HCl, 50 mM NaCl, 1 mM EDTA, 5 mM beta-mercaptoethanol, at 25°C, pH 7.5); 0.00317 mM for 3-acetyl-5,8-dichloro-2-[(2,4-dichlorophenyl)amino]quinolin-4(1H)-one (using dye-Gln-Gln-Gln-Glu-Val-Tyr-Gly-Met-Met-Pro-Arg-Asp-pSer-Ala as substrate, in 50 mM Tris-HCl, 50 mM NaCl, 1 mM EDTA, 5 mM beta-mercaptoethanol, at 25°C, pH 7.5); 0.00353 mM for 3-acetyl-8-bromo-5-chloro-2-[(4-chlorophenyl)amino]quinolin-4(1H)-one (using [2-Abz]-Ser-Thr-Phe-Ala-Gln-Pro-[3-nitrotyrosine]-NH2 as substrate, in 50 mM Tris-HCl, 50 mM NaCl, 1 mM EDTA, 5 mM beta-mercaptoethanol, pH 7.5, at 25°C); 0.00359 mM for 3-acetyl-5,8-dibromo-2-[(4-bromophenyl)amino]quinolin-4(1H)-one (using [2-Abz]-Ser-Thr-Phe-Ala-Gln-Pro-[3-nitrotyrosine]-NH2 as substrate, in 50 mM Tris-HCl, 50 mM NaCl, 1 mM EDTA, 5 mM beta-mercaptoethanol, pH 7.5, at 25°C); 0.00369 mM for 3-acetyl-2-[(4-tert-butylphenyl)amino]-8-chloro-6-nitroquinolin-4(1H)-one (using [2-Abz]-Ser-Thr-Phe-Ala-Gln-Pro-[3-nitrotyrosine]-NH2 as substrate, in 50 mM Tris-HCl, 50 mM NaCl, 1 mM EDTA, 5 mM beta-mercaptoethanol, pH 7.5, at 25°C); 0.00373 mM for 3-acetyl-6-chloro-2-[(2-chloro-4-methylphenyl)amino]-8-nitroquinolin-4(1H)-one (using [2-Abz]-Ser-Thr-Phe-Ala-Gln-Pro-[3-nitrotyrosine]-NH2 as substrate, in 50 mM Tris-HCl, 50 mM NaCl, 1 mM EDTA, 5 mM beta-mercaptoethanol, pH 7.5, at 25°C); 0.00399 mM for 3-acetyl-5,8-dichloro-2-[(2,4-dichlorophenyl)amino]quinolin-4(1H)-one (using [2-Abz]-Ser-Thr-Phe-Ala-Gln-Pro-[3-nitrotyrosine]-NH2 as substrate, in 50 mM Tris-HCl, 50 mM NaCl, 1 mM EDTA, 5 mM beta-mercaptoethanol, pH 7.5, at 25°C); 0.00456 mM for 3-acetyl-8-chloro-2-[(4-chlorophenyl)amino]-6-nitroquinolin-4(1H)-one (using [2-Abz]-Ser-Thr-Phe-Ala-Gln-Pro-[3-nitrotyrosine]-NH2 as substrate, in 50 mM Tris-HCl, 50 mM NaCl, 1 mM EDTA, 5 mM beta-mercaptoethanol, pH 7.5, at 25°C); 0.00464 mM for 3-acetyl-6-chloro-2-[(2,4-dichlorophenyl)amino]-8-nitroquinolin-4(1H)-one (using [2-Abz]-Ser-Thr-Phe-Ala-Gln-Pro-[3-nitrotyrosine]-NH2 as substrate, in 50 mM Tris-HCl, 50 mM NaCl, 1 mM EDTA, 5 mM beta-mercaptoethanol, pH 7.5, at 25°C); 0.00743 mM for 3-acetyl-2-[(4-tert-butylphenyl)amino]-8-chloro-6-nitroquinolin-4(1H)-one (using dye-Gln-Gln-Gln-Glu-Val-Tyr-Gly-Met-Met-Pro-Arg-Asp-pSer-Ala as substrate, in 50 mM Tris-HCl, 50 mM NaCl, 1 mM EDTA, 5 mM beta-mercaptoethanol, at 25°C, pH 7.5); 0.00808 mM for 3-acetyl-8-chloro-2-[(4-chlorophenyl)amino]-6-nitroquinolin-4(1H)-one (using dye-Gln-Gln-Gln-Glu-Val-Tyr-Gly-Met-Met-Pro-Arg-Asp-pSer-Ala as substrate, in 50 mM Tris-HCl, 50 mM NaCl, 1 mM EDTA, 5 mM beta-mercaptoethanol, at 25°C, pH 7.5)
IC50: 0.00994 mM for 3-acetyl-8-bromo-5-chloro-2-[(4-chlorophenyl)amino]quinolin-4(1H)-one (using dye-Gln-Gln-Gln-Glu-Val-Tyr-Gly-Met-Met-Pro-Arg-Asp-pSer-Ala as substrate, in 50 mM Tris-HCl, 50 mM NaCl, 1 mM EDTA, 5 mM beta-mercaptoethanol, at 25°C, pH 7.5); 0.0192 mM for 3-acetyl-2-[(2,4-dichlorophenyl)amino]-8-(trifluoromethyl)quinolin-4(1H)-one (using [2-Abz]-Ser-Thr-Phe-Ala-Gln-Pro-[3-nitrotyrosine]-NH2 as substrate, in 50 mM Tris-HCl, 50 mM NaCl, 1 mM EDTA, 5 mM beta-mercaptoethanol, pH 7.5, at 25°C); 0.03 mM for 3-acetyl-7,8-dichloro-2-[[3-(trifluoromethyl)phenyl]amino]quinolin-4(1H)-one (IC50 above 0.03 mM, using [2-Abz]-Ser-Thr-Phe-Ala-Gln-Pro-[3-nitrotyrosine]-NH2 as substrate, in 50 mM Tris-HCl, 50 mM NaCl, 1 mM EDTA, 5 mM beta-mercaptoethanol, pH 7.5, at 25°C); 0.03 mM for 3-acetyl-6-chloro-8-(trifluoromethyl)-2-[[4-(trifluoromethyl)phenyl]amino]quinolin-4(1H)-one (IC50 above 0.03 mM, using [2-Abz]-Ser-Thr-Phe-Ala-Gln-Pro-[3-nitrotyrosine]-NH2 as substrate, in 50 mM Tris-HCl, 50 mM NaCl, 1 mM EDTA, 5 mM beta-mercaptoethanol, pH 7.5, at 25°C); 0.03 mM for 3-acetyl-2-[(3-fluorophenyl)amino]-8-phenylquinolin-4(1H)-one (IC50 above 0.03 mM, using [2-Abz]-Ser-Thr-Phe-Ala-Gln-Pro-[3-nitrotyrosine]-NH2 as substrate, in 50 mM Tris-HCl, 50 mM NaCl, 1 mM EDTA, 5 mM beta-mercaptoethanol, pH 7.5, at 25°C); 0.03 mM for 3-acetyl-8-chloro-2-[(3-methylphenyl)amino]-5-nitroquinolin-4(1H)-one (IC50 above 0.03 mM, using [2-Abz]-Ser-Thr-Phe-Ala-Gln-Pro-[3-nitrotyrosine]-NH2 as substrate, in 50 mM Tris-HCl, 50 mM NaCl, 1 mM EDTA, 5 mM beta-mercaptoethanol, pH 7.5, at 25°C); 0.03 mM for 3-acetyl-8-chloro-5-fluoro-2-(phenylamino)quinolin-4(1H)-one (IC50 above 0.03 mM, using [2-Abz]-Ser-Thr-Phe-Ala-Gln-Pro-[3-nitrotyrosine]-NH2 as substrate, in 50 mM Tris-HCl, 50 mM NaCl, 1 mM EDTA, 5 mM beta-mercaptoethanol, pH 7.5, at 25°C); 0.03 mM for 3-acetyl-2-[(4-tert-butylphenyl)amino]-5,8-difluoroquinolin-4(1H)-one (IC50 above 0.03 mM, using [2-Abz]-Ser-Thr-Phe-Ala-Gln-Pro-[3-nitrotyrosine]-NH2 as substrate, in 50 mM Tris-HCl, 50 mM NaCl, 1 mM EDTA, 5 mM beta-mercaptoethanol, pH 7.5, at 25°C); 0.03 mM for 3-acetyl-2-[(4-chlorophenyl)amino]-5,8-difluoroquinolin-4(1H)-one (IC50 above 0.03 mM, using [2-Abz]-Ser-Thr-Phe-Ala-Gln-Pro-[3-nitrotyrosine]-NH2 as substrate, in 50 mM Tris-HCl, 50 mM NaCl, 1 mM EDTA, 5 mM beta-mercaptoethanol, pH 7.5, at 25°C); 0.03 mM for 3-acetyl-2-[[3,5-bis(trifluoromethyl)phenyl]amino]-5,8-difluoroquinolin-4(1H)-one (IC50 above 0.03 mM, using [2-Abz]-Ser-Thr-Phe-Ala-Gln-Pro-[3-nitrotyrosine]-NH2 as substrate, in 50 mM Tris-HCl, 50 mM NaCl, 1 mM EDTA, 5 mM beta-mercaptoethanol, pH 7.5, at 25°C); 0.03 mM for 3-acetyl-8-chloro-2-[(4-chloro-2-fluorophenyl)amino]-5-methylquinolin-4(1H)-one (IC50 above 0.03 mM, using [2-Abz]-Ser-Thr-Phe-Ala-Gln-Pro-[3-nitrotyrosine]-NH2 as substrate, in 50 mM Tris-HCl, 50 mM NaCl, 1 mM EDTA, 5 mM beta-mercaptoethanol, pH 7.5, at 25°C); 0.03 mM for 3-acetyl-8-chloro-5-methyl-2-[(2,4,5-trifluorophenyl)amino]quinolin-4(1H)-one (IC50 above 0.03 mM, using [2-Abz]-Ser-Thr-Phe-Ala-Gln-Pro-[3-nitrotyrosine]-NH2 as substrate, in 50 mM Tris-HCl, 50 mM NaCl, 1 mM EDTA, 5 mM beta-mercaptoethanol, pH 7.5, at 25°C); 0.03 mM for 3-acetyl-8-chloro-5-methyl-2-[(2,3,4-trifluorophenyl)amino]quinolin-4(1H)-one (IC50 above 0.03 mM, using [2-Abz]-Ser-Thr-Phe-Ala-Gln-Pro-[3-nitrotyrosine]-NH2 as substrate, in 50 mM Tris-HCl, 50 mM NaCl, 1 mM EDTA, 5 mM beta-mercaptoethanol, pH 7.5, at 25°C); 0.03 mM for 3-acetyl-8-chloro-2-[(2-fluoro-5-methylphenyl)amino]-5-(trifluoromethyl)quinolin-4(1H)-one (IC50 above 0.03 mM, using [2-Abz]-Ser-Thr-Phe-Ala-Gln-Pro-[3-nitrotyrosine]-NH2 as substrate, in 50 mM Tris-HCl, 50 mM NaCl, 1 mM EDTA, 5 mM beta-mercaptoethanol, pH 7.5, at 25°C); 0.03 mM for 3-acetyl-6,8-difluoro-2-[(2,4,5-trifluorophenyl)amino]quinolin-4(1H)-one (IC50 above 0.03 mM, using [2-Abz]-Ser-Thr-Phe-Ala-Gln-Pro-[3-nitrotyrosine]-NH2 as substrate, in 50 mM Tris-HCl, 50 mM NaCl, 1 mM EDTA, 5 mM beta-mercaptoethanol, pH 7.5, at 25°C)
Source tissue: erythrocyte
Names used: mu-calpain